Caption: Lipid rafts and the apoptosis pathway. (Simplified from J Lipid Res. 2020; 61: 611–635)
Paper: Lipid raft involvement in signal transduction in cancer cell survival, cell death and metastasis. Borui Li, et al. Cell Prolif. 2022 Jan;55(1):e13167. PMC8780926, F3
Pathway figure: Lipid raft involvement in signal transduction in cancer cell survival, cell death and metastasis
